RNF126 (ring finger protein 126)
Signalling relations curated in SPIKE. Organism: Homo sapiens.

Interacts with: UBE2D4 (IP) [PMID 16189514]; BAG6 (IP) [PMID 14667819, 16713569]; PSMF1 (IP) [PMID 16189514, 16713569]; MAP3K3 (Y2H) [PMID 14743216, 17145710]; UBE2D3 (IP) [PMID 16189514]; UBE2D1 (IP) [PMID 16189514]; TRAF6 (Y2H) [PMID 14743216, 17145710]